Enzyme: (-)-menthol monooxygenase
EC 1.14.13.46
Class: Oxidoreductases > Acting on paired donors, with incorporation or reduction of molecular oxygen > With NADH or NADPH as one donor, and incorporation of one atom of oxygen into the other donor
Systematic name: (-)-menthol,NADPH:oxygen oxidoreductase (8-hydroxylating)
Also called: l-menthol monooxygenase

Reaction:
(-)-menthol + NADPH + H+ + O2 = p-menthane-3,8-diol + NADP+ + H2O

Reactions in KEGG:
(-)-Menthol + Oxygen + NADPH + H+ <=> p-Menthane-3,8-diol + NADP+ + H2O (R02178)

Substrates:
(-)-menthol; NADPH; H+; O2

Products:
p-menthane-3,8-diol; NADP+; H2O

History:
EC 1.14.13.46 created 1992

References:
Madyastha KM and Srivatsan V. Studies on the metabolism of l-menthol in rats. Drug Metab Dispos 16:765-72 (1988) PMID:2906604
